# The Type B Influenza Virus Matrix Protein 2 (BM2-C) Family (TC 1.A.58)

Transporter Classification Database family. Class 1: Channels/Pores; subclass 1.A: α-Type Channels. Superfamily: Influenza A/B Virus M2 Protein (M2) Superfamily.

The mechanisms and functions of viral channel proteins have been reviewed by Fischer and Hsu (2011), Fischer et al. (2012), Nieto-Torres et al. 2015, and Hyser and Estes 2015. Successful uncoating of the influenza B virus in endosomes is predicted to require acidification of the interior of the virus particle. The BM2 integral membrane protein, when expressed in Xenopus oocytes or in mammalian cells, causes acidification of the cells and possesses ion channel activity consistent with proton conduction (Mould et al., 2003). Overexpression of BM2 causes a delay in intracellular transport in the exocytic pathway and causes morphological changes in the Golgi by equilibrating the pH gradient between the Golgi and the cytoplasm. The transmembrane domain of BM2 protein and the influenza A virus A/M2 ion channel proteins both contain the motif HXXXW, and, for both proteins, the His and Trp residues are important for channel function (Mould et al., 2003). 45 residue regions of the two proteins align with 20% identity, 45% similarity and no gaps. Pore-lining residues have been indentified and a model has been proposed (Ma et al., 2008).

BM2 forms a low-pH-gated proton-selective channel. It also transports K+ (Hyser and Estes 2015). Trp-23 may function as a minimalistic gate that opens and closes the pore. When the environmental pH is lower than a threshold, the BM2 channel activates and selectively transports protons across the membrane from the extracellular side to the cytoplasmic side, crucial for the uncoating process. When the virion is internalized into the endosome, the channel acidifies the virion's interior, promoting the dissociation of matrix protein 1 (M1) from the ribonucleoprotein (RNP) thus allowing the transport of the RNP from the virion into the cell's nucleus. It also plays a role in the viral protein secretory pathway. It elevates the intravesicular pH of normally acidic compartments, such as trans-Golgi network, plays a crucial role in virion assembly and is expressed in the late phase of the infection. The cytoplasmic domain of the BM2 protein is required for firm association of the M1 protein with lipid membranes, vRNP complex incorporation into virions and virion morphology (Imai et al., 2008).

The influenza B virus BM2 protein contains 109 amino acid residues and is translated from a bicistronic mRNA in an open reading frame that is +2 nucleotides with respect to the matrix (M1) protein. The amino acid sequence of BM2 contains a hydrophobic region (residues 7-25) that could act as a transmembrane (TM) anchor. BM2 is one of four integral membrane protein encoded by influenza B virus in addition to hemagglutinin (HA), neuraminidase (NA), and the NB glycoprotein. BM2 adopts an N(out) C(in) orientation in membranes and is expressed at the cell surface (Paterson et al., 2003). As the BM2 protein possesses only a single hydrophobic domain and lacks a cleavable signal sequence, it resembles the M(2), NB, and CM2 proteins of influenza A, B, and C viruses, respectively. Chemical cross-linking studies, subunit mixing experiments and fluorescence resonance energy transfer (FRET) analyses all suggest a tetrameric structure (Balannik et al., 2007). Further, the transmembrane domain is largely responsible for oligomerization. Comparison of the amino acid sequence of the TM domain of the BM2 protein with the sequence of the TM domain of the proton-selective ion channel M(2) protein of influenza A virus is intriguing as M(2) protein residues critical for ion selectivity/activation and channel gating (H(37) and W(41), respectively) are found at the same relative position and spacing in the BM2 protein (H(19) and W(23)) (Paterson et al., 2003).

The high resolution conformation of BM2(1-51) in phospholipid bilayers at high pH, corresponding to the closed state of the channel, has been determined using 2D and 3D correlation NMR. Residues 6-28 form a well-ordered alpha-helix, whereas residues 1-5 and 29-35 are probably random coil or beta-sheet conformations. The length of the BM2-TMS helix resembles that of the AM2-TMS, despite their markedly different amino acid sequences (Mandala et al. 2019). The BM2 proton channel is activated by acidic pH to mediate virus uncoating. Unlike influenza A M2 (AM2), which conducts protons with strong inward rectification, BM2 conducts protons, both inwardly and outwardly. Mandala et al. 2020 reported 1.4- and 1.5-Å solid-state NMR structures of the transmembrane domain of the closed and open BM2 channels in a phospholipid environment. Upon activation, the transmembrane helices increase the tilt angle by 6 degrees, and the average pore diameter enlarges by 2.1 Å. BM2 thus undergoes a scissor motion for activation, which differs from the alternating-access motion of AM2. Thus, asymmetric proton conduction requires a backbone hinge motion, whereas bidirectional conduction is achieved by a symmetric scissor motion. The proton-selective histidine and gating tryptophan in the open BM2 reorient on the microsecond timescale, similar to AM2, indicating that side chain dynamics are the essential driver of proton shuttling (Mandala et al. 2020). The membrane environment is an important factor influencing the conformation and hydration of BM2 (Zhang et al. 2020).

The generalized transport reaction catalyzed by BM2 is:

ions including H+ (out) ions including H+ (in).